N-acetylglucosaminyl-proteoglycan 4-beta-glucuronosyltransferase
Rhea reaction RHEA:20908

Enzyme classification: EC 2.4.1.225, N-acetylglucosaminyl-proteoglycan 4-beta-glucuronosyltransferase
Equation: 3-O-{alpha-D-GlcNAc-[(1->4)-beta-D-GlcA-(1->4)-alpha-D-GlcNAc](n)-(1->4)-beta-D-GlcA-(1->3)-beta-D-Gal-(1->3)-beta-D-Gal-(1->4)-beta-D-Xyl}-L-seryl-[protein] + UDP-alpha-D-glucuronate = 3-O-{[(1->4)-beta-D-GlcA-(1->4)-alpha-D-GlcNAc](n+1)-(1->4)-beta-D-GlcA-(1->3)-beta-D-Gal-(1->3)-beta-D-Gal-(1->4)-beta-D-Xyl}-L-seryl-[protein] + UDP + H(+)
Left side:
- 3-O-{alpha-D-GlcNAc-[(1->4)-beta-D-GlcA-(1->4)-alpha-D-GlcNAc](n)-(1->4)-beta-D-GlcA-(1->3)-beta-D-Gal-(1->3)-beta-D-Gal-(1->4)-beta-D-Xyl}-L-seryl-[protein]: POLYMER:12623; formula C34H53N2O27(C14H20NO11)n, charge (-1)(-1)n; polymer of CHEBI:132416
- UDP-alpha-D-glucuronate [UDP-α-D-glucuronate(3−)]: CHEBI:58052; formula C15H19N2O18P2, charge -3; SMILES O=C([O-])[C@H]1O[C@H](OP(=O)([O-])OP(=O)([O-])OC[C@H]2O[C@@H](n3ccc(=O)[nH]c3=O)[C@H](O)[C@@H]2O)[C@H](O)[C@@H](O)[C@@H]1O
Right side:
- 3-O-{[(1->4)-beta-D-GlcA-(1->4)-alpha-D-GlcNAc](n+1)-(1->4)-beta-D-GlcA-(1->3)-beta-D-Gal-(1->3)-beta-D-Gal-(1->4)-beta-D-Xyl}-L-seryl-[protein]: POLYMER:14295; formula C26H40NO22(C14H20NO11)n+1, charge (-1)(-1)n+1; polymer of CHEBI:132415
- UDP [UDP(3−)]: CHEBI:58223; formula C9H11N2O12P2, charge -3; SMILES O=c1ccn([C@@H]2O[C@H](COP(=O)([O-])OP(=O)([O-])[O-])[C@@H](O)[C@H]2O)c(=O)[nH]1
- H(+) [hydron]: CHEBI:15378; formula H, charge 1; SMILES [H+]
Status: approved, chemically balanced.
Gene Ontology function: GO:0050509 N-acetylglucosaminyl-proteoglycan 4-beta-glucuronosyltransferase activity
Cross-references: MetaCyc 2.4.1.225-RXN; KEGG R07335

Enzymes curated in Swiss-Prot (12 proteins, 9 organisms):
- Caenorhabditis elegans: rib-2, Exostosin-like-3 homolog (O01705; experimental; PMID:17237233)
- Drosophila melanogaster (Fruit fly): ttv, Exostosin-1 (Q9V730; physiological direction left-to-right; experimental; PMID:16303756); sotv, Exostosin-2 (Q9Y169)
- Homo sapiens (Human): EXT1, Exostosin-1 (Q16394; physiological direction left-to-right; experimental; PMID:10639137, PMID:36593275)
- Bos taurus (Bovine): EXT1, Exostosin-1 (A5D7I4; physiological direction left-to-right; by similarity)
- Cricetulus griseus (Chinese hamster) (Cricetulus barabensis griseus): EXT1, Exostosin-1 (Q9JK82; physiological direction left-to-right; by similarity)
- Danio rerio (Zebrafish) (Brachydanio rerio): ext1c, Exostosin-1c (Q5IGR6); ext1b, Exostosin-1b (Q5IGR7); ext1a, Exostosin-1a (Q5IGR8)
- Mus musculus (Mouse): Ext1, Exostosin-1 (P97464; physiological direction left-to-right; by similarity)
- Papio anubis (Olive baboon): EXT1, Exostosin-1 (A9X1C8; physiological direction left-to-right; by similarity)
- Pongo abelii (Sumatran orangutan) (Pongo pygmaeus abelii): EXT1, Exostosin-1 (Q5RBC3; physiological direction left-to-right; by similarity)

Literature: PMID:11256613, PMID:9756849
